MNXR118767: reaction in the MetaNetX namespace

Reaction: a [CysO sulfur-carrier protein]-Gly-Gly-adenylate + a sulfurated [sulfur carrier] + a reduced two electron carrier = a [CysO sulfur-carrier protein]-thiocarboxylate + AMP + Acceptor + an unsulfurated [sulfur carrier]
Not balanced or not checked.
Compounds:
- a [CysO sulfur-carrier protein]-Gly-Gly-adenylate (MNXM147968; metacycM:Carboxyadenylated-CysO), C14H18N7O9P*, charge -1, SMILES [*]NCC(=O)NCC(=O)OP(=O)([O-])OC[C@H]1O[C@@H](N2C=NC3=C2N=CN=C3N)[C@H](O)[C@@H]1O
- a sulfurated [sulfur carrier] (MNXM162398; metacycM:Sulfurated-Sulfur-Acceptors), H4S*, charge 0, SMILES [H]S[*]([H])([H])[H]
- a reduced two electron carrier (MNXM36; metacycM:Donor-H2), H4*, charge 0, SMILES [H][*]([H])([H])[H]
- a [CysO sulfur-carrier protein]-thiocarboxylate (MNXM148019; metacycM:Thiocarboxylated-CysO), C4H7N2O2S*, charge 0, SMILES [*]NCC(=O)NCC(=O)S
- AMP (MNXM728294; chebi:456215), C10H12N5O7P, charge -2, SMILES NC1=NC=NC2=C1N=CN2[C@@H]1O[C@H](COP(=O)([O-])[O-])[C@@H](O)[C@H]1O
- Acceptor (MNXM8975; keggC:C00028)
- an unsulfurated [sulfur carrier] (MNXM96151; metacycM:Unsulfurated-Sulfur-Acceptors), H4*, charge 0, SMILES [H][*]([H])([H])[H]

The same reaction in each source database:
- MetaCyc RXN-14565: a [CysO sulfur-carrier protein]-Gly-Gly-adenylate + a sulfurated [sulfur carrier] + a reduced two electron carrier => a [CysO sulfur-carrier protein]-thiocarboxylate + an unsulfurated [sulfur carrier] + AMP + an oxidized electron carrier + H+
